Relations of Homo sapiens glycylsarcosine in Recon X, through Pathway Commons
The pairs below are inferred automatically from reactions and complexes. Any citations are for those, not for the pair itself.

glycylsarcosine is produced from glycine [PMID 3293467, 4778946, 6746633, 7171621]; sarcosine [PMID 3293467, 4778946, 6746633, 7171621].
glycylsarcosine is used to produce glycine [PMID 3293467, 4778946, 6746633, 7171621]; sarcosine [PMID 3293467, 4778946, 6746633, 7171621].